MhpR regulon
Chloroflexus aggregans DSM 9485, RegPrecise 3

Biological process: Utilization of aromatic compounds
Regulator family: IclR
Regulator locus tag: Cagg_2032
Regulog: MhpR - Chloroflexia
Regulator type: Transcription factor
Regulation mode: repressor
Size: 12 genes in 2 operons
Method: comparative genomics reconstruction; positions are relative to the first gene's start codon

Regulated operons:
Operon Cagg_2029
  Site: AATTCGGTATAACCGAACG at -146 (score 5.8)
  Cagg_2029: Enoyl-CoA hydratase (EC 4.2.1.17)
Operon hpaB-pheB-mhpR-mhpF-leuA-COG1853-pptA-mhpD-dmpC-mhpD2-Cagg_2040
  Site: CGTTCGGTTATACCGAATT at -135 (score 5.8)
  hpaB (Cagg_2030): 4-hydroxyphenylacetate 3-monooxygenase (EC 1.14.13.3)
  pheB (Cagg_2031): Catechol 2,3-dioxygenase (EC 1.13.11.2)
  mhpR (Cagg_2032): Predicted transcriptional regulator of aromatic compound utilization pathway, IclR family
  mhpF (Cagg_2033): Acetaldehyde dehydrogenase, acetylating, (EC 1.2.1.10) in gene cluster for degradation of phenols, cresols, catechol
  leuA (Cagg_2034): 4-hydroxy-2-oxovalerate aldolase (EC 4.1.3.-)
  COG1853 (Cagg_2035): flavin reductase domain protein FMN-binding
  pptA (Cagg_2036): 4-oxalocrotonate tautomerase (EC 5.3.2.-)
  mhpD (Cagg_2037): 2-keto-4-pentenoate hydratase (EC 4.2.1.-)
  dmpC (Cagg_2038): 2-hydroxymuconic semialdehyde dehydrogenase (EC 1.2.1.85)
  mhpD2 (Cagg_2039): 2-keto-4-pentenoate hydratase (EC 4.2.1.-)
  Cagg_2040: hypothetical protein
